Dinoprost
Macaca fuscata, Comparative Toxicogenomics Database, MeSH D015237

Effects on cell and tissue processes:
- 17-octadecynoic acid inhibits the reaction [Acetylcholine inhibits the reaction [Dinoprost results in increased positive regulation of vasoconstriction]], in Arteries (PMID 12675279)
- Acetylcholine inhibits the reaction [Dinoprost results in increased positive regulation of vasoconstriction], in Arteries (PMID 12675279)
- Arachidonic Acid metabolite inhibits the reaction [Dinoprost results in increased positive regulation of vasoconstriction], in Arteries (PMID 12675279)
- Dinoprost results in increased positive regulation of vasoconstriction, in Arteries (PMID 12675279)
- Ketoconazole inhibits the reaction [Acetylcholine inhibits the reaction [Dinoprost results in increased positive regulation of vasoconstriction]], in Arteries (PMID 12675279)
- Papaverine inhibits the reaction [Dinoprost results in increased positive regulation of vasoconstriction], in Arteries (PMID 12675279)
- Quinacrine inhibits the reaction [Acetylcholine inhibits the reaction [Dinoprost results in increased positive regulation of vasoconstriction]], in Arteries (PMID 12675279)
